# ITGAM (integrin subunit alpha M)

Organism: Homo sapiens
Source: PhosphoSitePlus regulatory sites

Modified sites with a known effect (2):
- S1142 phosphorylation: RQYKDMMsEGGPPGA | domain Integrin_alpha | function: activity, induced; molecular association, regulation | process: cell motility, altered; cell adhesion, altered | protein binding: ICAM1 (induced); ICAM2 (induced) | note: important for emigration of leukocytes from bloodstream to tissues in vivo | PMID 16857989
- S1146 phosphorylation: DMMSEGGsPGAEPQ_ | function: molecular association, regulation | note: PS1146 substitution generates a binding site for 14-3-3-zeta, but does not require S1146 phosphorylation. | PMID 27974454

Protein type: Cell adhesion; Membrane protein, integral; Motility/polarity/chemotaxis
UniProt: P11215_VAR_P1146S
